# glycerol-2-phosphate phosphohydrolase
KEGG reaction R01043

[Equation]
Glycerol 2-phosphate + H2O <=> Glycerol + Orthophosphate

[Compounds]
H2O (C00001, H2O)
Orthophosphate (C00009, H3PO4)
Glycerol (C00116, C3H8O3)
Glycerol 2-phosphate (C02979, C3H9O6P)

[Substrate-product pairs]
Glycerol / Glycerol 2-phosphate (RC00428)

[Enzymes]
glycerol-2-phosphatase (EC 3.1.3.19)

[Cross-references]
RHEA: 13108
